# Serine/threonine transporter sstT (sstT, PA2042); also called Na(+)/serine-threonine symporter

Organism: Pseudomonas aeruginosa PAO1
Location: Cell inner membrane; Multi-pass membrane protein
General function: Involved in sodium:dicarboxylate symporter activity
Specific function: Involved in the import of serine and threonine into the cell, with the concomitant import of sodium (symport system)

## Metabolites
D-Serine; L-Serine; L-Threonine; Sodium

## Gene Ontology
Component: cell part; membrane
Function: carboxylic acid transmembrane transporter activity; dicarboxylic acid transmembrane transporter activity; organic acid transmembrane transporter activity; sodium:dicarboxylate symporter activity; substrate-specific transmembrane transporter activity; transmembrane transporter activity; transporter activity
Process: carboxylic acid transport; dicarboxylic acid transport; establishment of localization; organic acid transport; transport